Participants:
- 1-O-(9Z-octadecenyl)-glycerol [(9Z)-1-O-octadec-9-enyl glycerol]: CHEBI:34116; formula C21H42O3, charge 0; SMILES CCCCCCCC/C=C\CCCCCCCCOCC(O)CO
- (9Z)-octadecenoyl-CoA [oleoyl-CoA(4−)]: CHEBI:57387; formula C39H64N7O17P3S, charge -4; SMILES CCCCCCCC/C=C\CCCCCCCC(=O)SCCNC(=O)CCNC(=O)[C@H](O)C(C)(C)COP(=O)([O-])OP(=O)([O-])OC[C@H]1O[C@@H](n2cnc3c(N)ncnc32)[C@H](O)[C@@H]1OP(=O)([O-])[O-]
- 1-O-(9Z-octadecyl)-3-(9Z-octadecenoyl)-glycerol [1-(9Z-octadecyl)-3-oleoylglycerol]: CHEBI:197429; formula C39H74O4, charge 0; SMILES CCCCCCCC/C=C\CCCCCCCCOCC(O)COC(=O)CCCCCCC/C=C\CCCCCCCC
- CoA [coenzyme A(4−)]: CHEBI:57287; formula C21H32N7O16P3S, charge -4; SMILES CC(C)(COP(=O)([O-])OP(=O)([O-])OC[C@H]1O[C@@H](n2cnc3c(N)ncnc32)[C@H](O)[C@@H]1OP(=O)([O-])[O-])[C@@H](O)C(=O)NCCC(=O)NCCS
Reaction SMILES (left to right): CCCCCCCC/C=C\CCCCCCCCOCC(O)CO.CCCCCCCC/C=C\CCCCCCCC(=O)SCCNC(=O)CCNC(=O)[C@H](O)C(C)(C)COP(=O)([O-])OP(=O)([O-])OC[C@H]1O[C@@H](N2C=NC3=C2N=CN=C3N)[C@H](O)[C@@H]1OP(=O)([O-])[O-]>>CCCCCCCC/C=C\CCCCCCCCOCC(O)COC(=O)CCCCCCC/C=C\CCCCCCCC.CC(C)(COP(=O)([O-])OP(=O)([O-])OC[C@H]1O[C@@H](N2C=NC3=C2N=CN=C3N)[C@H](O)[C@@H]1OP(=O)([O-])[O-])[C@@H](O)C(=O)NCCC(=O)NCCS
Status: approved, chemically balanced.

Enzymes curated in Swiss-Prot (20 proteins, 9 organisms):
- Homo sapiens (Human): DGAT1, Diacylglycerol O-acyltransferase 1 (O75907; physiological direction left-to-right; experimental; PMID:28420705); MOGAT2, 2-acylglycerol O-acyltransferase 2 (Q3SYC2; physiological direction left-to-right; experimental; PMID:28420705); AWAT2, Acyl-CoA wax alcohol acyltransferase 2 (Q6E213; physiological direction left-to-right; experimental; PMID:28420705); DGAT2L6, Diacylglycerol O-acyltransferase 2-like protein 6 (Q6ZPD8; physiological direction left-to-right; experimental; PMID:28420705); MOGAT3, 2-acylglycerol O-acyltransferase 3 (Q86VF5; physiological direction left-to-right; experimental; PMID:28420705); DGAT2, Diacylglycerol O-acyltransferase 2 (Q96PD7; physiological direction left-to-right; experimental; PMID:28420705)
- Mus musculus (Mouse): Awat2, Acyl-CoA wax alcohol acyltransferase 2 (Q6E1M8; physiological direction left-to-right; by similarity); Mogat2, 2-acylglycerol O-acyltransferase 2 (Q80W94; physiological direction left-to-right; by similarity); Dgat2, Diacylglycerol O-acyltransferase 2 (Q9DCV3; physiological direction left-to-right; by similarity); Dgat1, Diacylglycerol O-acyltransferase 1 (Q9Z2A7; physiological direction left-to-right; experimental; PMID:28420705)
- Bos taurus (Bovine): DGAT2, Diacylglycerol O-acyltransferase 2 (Q70VZ8; physiological direction left-to-right; by similarity); DGAT1, Diacylglycerol O-acyltransferase 1 (Q8MK44; physiological direction left-to-right; by similarity)
- Chlorocebus aethiops (Green monkey) (Cercopithecus aethiops): DGAT1, Diacylglycerol O-acyltransferase 1 (Q9GMF1; physiological direction left-to-right; by similarity)
- Danio rerio (Zebrafish) (Brachydanio rerio): dgat2, Diacylglycerol O-acyltransferase 2 (Q4V9F0; physiological direction left-to-right; by similarity)
- Dictyostelium discoideum (Social amoeba): dgat2, Diacylglycerol O-acyltransferase 2 (Q54GC1; physiological direction left-to-right; by similarity); dgat1, Diacylglycerol O-acyltransferase 1 (Q55BH9; physiological direction left-to-right; by similarity)
- Rattus norvegicus (Rat): Dgat2, Diacylglycerol O-acyltransferase 2 (Q5FVP8; physiological direction left-to-right; by similarity); Dgat1, Diacylglycerol O-acyltransferase 1 (Q9ERM3; physiological direction left-to-right; by similarity)
- Xenopus laevis (African clawed frog): dgat2, Diacylglycerol O-acyltransferase 2 (Q6PAZ3; physiological direction left-to-right; by similarity)
- Xenopus tropicalis (Western clawed frog) (Silurana tropicalis): dgat2, Diacylglycerol O-acyltransferase 2 (Q6P342; physiological direction left-to-right; by similarity)

Literature: PMID:28420705

These participants make up RHEA:55340: 1-O-(9Z-octadecenyl)-glycerol + (9Z)-octadecenoyl-CoA = 1-O-(9Z-octadecyl)-3-(9Z-octadecenoyl)-glycerol + CoA
Specific form of: 1-O-alkylglycerol + an acyl-CoA = 1-O-alkyl-3-acylglycerol + CoA (RHEA:77627)
